microRNA: hsa-miR-4740-5p
Species: Mus musculus
Database: miRTarBase
Content: experimentally tested microRNA to target interactions; genes are those of the organism named

Weak evidence from HITS-CLIP聽, PMID 24038734 (1):
- Map4 (microtubule-associated protein 4)
